Tshz3 (MGI:MGI:2442819)
Organism: Mus musculus
Type: Gene Ontology causal activity model

Annotated activities:
- Tshz3 acts causally upstream of or within kidney morphogenesis [mutant phenotype: PMID 18776146]
- Tshz3 acts causally upstream of or within ureteric bud development [mutant phenotype: PMID 18776146]
- Tshz3 acts causally upstream of or within sensory perception of touch [mutant phenotype: PMID 18776146]
- Tshz3 acts causally upstream of or within positive regulation of smooth muscle cell differentiation [mutant phenotype: PMID 18776146]
- Tshz3 acts causally upstream of or within musculoskeletal movement [mutant phenotype: PMID 18776146]
- Tshz3 acts causally upstream of or within in utero embryonic development [mutant phenotype: PMID 18776146]
- Tshz3 acts causally upstream of or within smooth muscle tissue development [mutant phenotype: PMID 18776146]
Other statements:
- Tshz3 (located in mitochondrion) [high throughput direct assay: PMID 18614015]